TAF3 (SGD:S000005932)
GO-CAM causal activity model. Organism: Saccharomyces cerevisiae S288C.

Annotated activities:
- TAF3 has chromatin binding [direct assay: PMID 17660549]
- TAF3 acts in transcription by RNA polymerase II [direct assay: PMID 15448131]
Other statements:
- TAF3 (part of transcription factor TFIID complex) [direct assay: PMID 15448131]